Organism: Homo sapiens
Source: DisGeNet, disease

Members (6):
1. AOC3, IL19, LCN2, MT2A, NGF, RETN

Category: Chronic Kidney Insufficiency